Organism: Escherichia coli str. K-12 substr. MG1655
Source: Abasy Atlas

Activated targets (5):
- asr (b1597), acid shock protein: strong evidence
- narI (b1227), nitrate reductase A, γ subunit: weak evidence
- narH (b1225), nitrate reductase A, β subunit: weak evidence
- narJ (b1226), molybdenum cofactor assembly chaperone subunit (δ subunit) of nitrate reductase 1: weak evidence
- narG (b1224), nitrate reductase A, α subunit: weak evidence

Repressed targets (5):
- ompF (b0929), OmpF: weak evidence
- csgG (b1037), curli secretion channel: strong evidence
- csgF (b1038), curli assembly component: strong evidence
- csgE (b1039), curli transport specificity factor: strong evidence
- csgD (b1040), CsgD DNA-binding transcriptional dual regulator: strong evidence

Regulon: rstA regulon
Regulator gene: b1608, DNA-binding transcriptional regulator RstA
